Organism: Homo sapiens
Source: CORUM
Cell line: in vitro
Purification: anti tag coimmunoprecipitation; two hybrid
Reference: PMID 16020545

Subunits (2):
- COG1 (component of oligomeric golgi complex 1): Conserved oligomeric Golgi complex subunit 1
- COG8 (component of oligomeric golgi complex 8): Conserved oligomeric Golgi complex subunit 8

Complex: COG1-COG8 subcomplex
COG1-COG8 subcomplex constitutes a bridge linking COG2-COG3-COG4 subcomplex to COG5-COG6-COG7 subcomplex.For defining the complex composition the authors combined in vitro co-translation assay with co-immunoprecipitation.
Functions: retrograde transport, vesicle recycling within Golgi; Golgi organization; protein transport
